Arginine and proline metabolism (KEGG pathway; reactions matched in BKMS-react) (part 2 of 2)

48. L-ornithine = L-proline + NH3
   enzyme: ornithine cyclodeaminase (EC 4.3.1.12)
   note: natural substrates
   ids: KEGG R00671; MetaCyc ORNITHINE-CYCLODEAMINASE-RXN; SABIO-RK 1051; BRENDA BR3424
49. L-ornithine + 2-oxoglutarate = L-glutamate + (S)-2-amino-5-oxopentanoate
   enzyme: acetylornithine transaminase (EC 2.6.1.11) [Saccharomyces cerevisiae S288C ARG8; Escherichia coli K-12 argD; Arabidopsis thaliana WIN1; Bacillus subtilis subsp. subtilis str. 168 argD]; ornithine aminotransferase (EC 2.6.1.13) [Homo sapiens OAT; Mus musculus Oat; Saccharomyces cerevisiae S288C CAR2; Arabidopsis thaliana DELTA-OAT; Bacillus subtilis subsp. subtilis str. 168 rocD]; 4-aminobutyrate-2-oxoglutarate transaminase (EC 2.6.1.19) [Homo sapiens ABAT; Mus musculus Abat; Saccharomyces cerevisiae S288C UGA1; Escherichia coli K-12 gabT, puuE; Bacillus subtilis subsp. subtilis str. 168 gabT]; succinylornithine transaminase (EC 2.6.1.81) [Escherichia coli K-12 astC]
   note: natural substrates
   ids: KEGG R00667; MetaCyc ORNITHINE-GLU-AMINOTRANSFERASE-RXN; SABIO-RK 1047; BRENDA BS380017
50. ATP + guanidinoacetate = ADP + phosphoguanidinoacetate
   enzyme: guanidinoacetate kinase (EC 2.7.3.1); creatine kinase (EC 2.7.3.2) [Homo sapiens CKB, CKM, CKMT2, CKMT1A; Mus musculus Ckb, Ckm, Ckmt2, Ckmt1]; taurocyamine kinase (EC 2.7.3.4); hypotaurocyamine kinase (EC 2.7.3.6)
   note: natural substrates
   ids: KEGG R02575; MetaCyc GUANIDOACETATE-KINASE-RXN; BRENDA BR47831
51. N2-succinyl-L-arginine + 2 H2O = N2-succinyl-L-ornithine + 2 NH3 + CO2
   enzyme: N-succinylarginine dihydrolase (EC 3.5.3.23) [Escherichia coli K-12 astB]
   note: natural substrates
   ids: KEGG R04189; MetaCyc SUCCARGDIHYDRO-RXN; BRENDA BR48703
52. (4R)-4-hydroxy-2-oxoglutarate = pyruvate + glyoxylate
   enzyme: 4-Hydroxy-2-oxoglutarate aldolase (EC 4.1.3.16) [Homo sapiens HOGA1; Mus musculus Hoga1]; (4S)-4-hydroxy-2-oxoglutarate aldolase (EC 4.1.3.42) [Escherichia coli K-12 eda]
   note: natural substrates
   ids: KEGG R00471; MetaCyc 4OH2OXOGLUTARALDOL-RXN; SABIO-RK 904; BRENDA BS422190
53. ATP + L-glutamate = ADP + L-glutamate 5-phosphate
   enzyme: glutamate 5-kinase (EC 2.7.2.11) [Homo sapiens ALDH18A1; Mus musculus Aldh18a1; Saccharomyces cerevisiae S288C PRO1; Escherichia coli K-12 proB; Arabidopsis thaliana P5CSA, P5CSB; Bacillus subtilis subsp. subtilis str. 168 proB, proJ]
   note: natural substrates
   ids: KEGG R00239; MetaCyc GLUTKIN-RXN; SABIO-RK 752; BRENDA BR47821
54. ATP + L-glutamate + putrescine = ADP + phosphate + gamma-L-glutamylputrescine
   enzyme: glutamate-putrescine ligase (EC 6.3.1.11) [Escherichia coli K-12 puuA]
   note: natural substrates
   ids: KEGG R07414; MetaCyc RXN0-3901; BRENDA BR48542
55. putrescine + 2-oxoglutarate = 4-aminobutanal + L-glutamate
   enzyme: 4-aminobutyrate-2-oxoglutarate transaminase (EC 2.6.1.19) [Homo sapiens ABAT; Mus musculus Abat; Saccharomyces cerevisiae S288C UGA1; Escherichia coli K-12 gabT, puuE; Bacillus subtilis subsp. subtilis str. 168 gabT]; diamine transaminase (EC 2.6.1.29) [Escherichia coli K-12 patA]; putrescine-2-oxoglutarate transaminase (EC 2.6.1.82) [Escherichia coli K-12 patA]
   note: natural substrates
   ids: KEGG R01155,R07275; MetaCyc DIAMTRANSAM-RXN,PUTTRANSAM-RXN; BRENDA BR47680,BR48746
56. N2-succinyl-L-ornithine + 2-oxoglutarate = N-succinyl-L-glutamate 5-semialdehyde + L-glutamate
   enzyme: acetylornithine transaminase (EC 2.6.1.11) [Saccharomyces cerevisiae S288C ARG8; Escherichia coli K-12 argD; Arabidopsis thaliana WIN1; Bacillus subtilis subsp. subtilis str. 168 argD]; succinylornithine transaminase (EC 2.6.1.81) [Escherichia coli K-12 astC]
   note: natural substrates
   ids: KEGG R04217; MetaCyc SUCCORNTRANSAM-RXN; BRENDA BR48672
57. L-proline + 2-oxoglutarate + O2 = trans-4-hydroxy-L-proline + succinate + CO2
   enzyme: procollagen-proline 4-dioxygenase (EC 1.14.11.2) [Homo sapiens P4HA1, P4HA2, P4HA3; Mus musculus P4ha1, P4ha2, P4ha3; Arabidopsis thaliana P4H10, P4H11, P4H12, P4H13, P4H1, P4H2, P4H3, P4H4, P4H5, P4H6, P4H7, P4H8]; L-proline trans-4-hydroxylase (EC 1.14.11.57)
   note: natural substrates
   ids: KEGG R01252; MetaCyc RXN490-3641; SABIO-RK 8669; BRENDA BR51935,BS288710
58. 4-(gamma-L-glutamylamino)butanoate + H2O = 4-aminobutanoate + L-glutamate
   enzyme: gamma-glutamyl-gamma-aminobutyrate hydrolase (EC 3.5.1.94) [Escherichia coli K-12 puuD]
   note: natural substrates
   ids: KEGG R07419; MetaCyc RXN0-3942; BRENDA BR48700
59. carboxynorspermidine = bis(3-aminopropyl)amine + CO2
   enzyme: carboxynorspermidine decarboxylase (EC 4.1.1.96)
   note: natural substrates
   ids: KEGG R09082; MetaCyc RXN-9380; SABIO-RK 15691; BRENDA BR50201
60. spermidine + O2 + H2O = putrescine + 3-aminopropanal + H2O2
   enzyme: spermine oxidase (EC 1.5.3.16) [Homo sapiens SMOX; Mus musculus Smox; Arabidopsis thaliana PAO1, PAO4]; non-specific polyamine oxidase (EC 1.5.3.17) [Saccharomyces cerevisiae S288C FMS1; Arabidopsis thaliana PAO1, PAO3]
   note: natural substrates
   ids: KEGG R09077; MetaCyc RXN-12089; SABIO-RK 7730; BRENDA BR49070
61. spermidine + O2 + H2O = propane-1,3-diamine + 4-aminobutanal + H2O2
   enzyme: putrescine oxidase (EC 1.4.3.10); polyamine oxidase (propane-1,3-diamine-forming) (EC 1.5.3.14); spermidine dehydrogenase (EC 1.5.99.6)
   note: natural substrates
   ids: KEGG R01914; MetaCyc RXN-10747; SABIO-RK 1968; BRENDA BR49074
62. putrescine + O2 + H2O = 4-aminobutanal + NH3 + H2O2
   enzyme: putrescine oxidase (EC 1.4.3.10); primary-amine oxidase (EC 1.4.3.21) [Homo sapiens AOC2, AOC3, MAOA, MAOB; Mus musculus Aoc2, Aoc3, Maoa, Maob; Escherichia coli K-12 tynA; Arabidopsis thaliana At1g31672, AO1, CuAOalpha2, CuAOalpha3, CuAOgamma1, CuAOgamma2, CuAOzeta]; diamine oxidase (EC 1.4.3.22) [Homo sapiens AOC1; Mus musculus Aoc1]
   note: natural substrates
   ids: KEGG R01151; MetaCyc PUTRESCINE-OXIDASE-RXN; SABIO-RK 1392; BRENDA BR37068
63. N-acetylputrescine + H2O = acetate + putrescine
   enzyme: amidase (EC 3.5.1.4) [Saccharomyces cerevisiae S288C AMD2; Arabidopsis thaliana AMI1, At4g34880]; acetylspermidine deacetylase (EC 3.5.1.48) [Homo sapiens HDAC10; Mus musculus Hdac10]; N-carbamoylputrescine amidase (EC 3.5.1.53) [Arabidopsis thaliana CPA]; acetylputrescine deacetylase (EC 3.5.1.62) [Homo sapiens HDAC10; Mus musculus Hdac10]
   note: natural substrates
   ids: KEGG R01156; MetaCyc ACETYLPUTRESCINE-DEACETYLASE-RXN; BRENDA BR19251
64. N-acetylputrescine + O2 + H2O = N4-acetylaminobutanal + NH3 + H2O2
   enzyme: putrescine oxidase (EC 1.4.3.10); monoamine oxidase (EC 1.4.3.4) [Homo sapiens MAOA, MAOB; Mus musculus Maoa, Maob]
   note: natural substrates
   ids: KEGG R04025; MetaCyc RXN-1; BRENDA BS260744
65. homocarnosine + H2O = 4-aminobutyric acid + L-His
   enzyme: cytosol nonspecific dipeptidase (EC 3.4.13.18) [Homo sapiens CNDP2; Mus musculus Cndp2; Escherichia coli K-12 pepD]; beta-Ala-His dipeptidase (EC 3.4.13.20) [Homo sapiens CNDP1; Mus musculus Cndp1]; Xaa-methyl-His dipeptidase (EC 3.4.13.5)
   note: natural substrates
   ids: KEGG R01992; MetaCyc RXN-19944; SABIO-RK 2032; BRENDA BS382034
66. (S)-1-Pyrroline-5-carboxylate + NAD+ + 2 H2O <=> L-Glutamate + NADH + H+
   enzyme: aldehyde dehydrogenase (NAD+) (EC 1.2.1.3) [Homo sapiens ALDH1A1, ALDH1B1, ALDH3A2, ALDH3B2, ALDH7A1, ALDH9A1, ALDH2; Mus musculus Aldh1a1, Aldh1a7, Aldh1b1, Aldh3a2, Aldh3b2, Aldh3b3, Aldh7a1, Aldh9a1, Aldh2; Saccharomyces cerevisiae S288C ALD2, ALD3, HFD1; Arabidopsis thaliana ALDH22A1, ALDH2B4, ALDH2B7, ALDH2C4, ALDH3F1, ALDH3H1, ALDH3I1, ALDH7B4; Bacillus subtilis subsp. subtilis str. 168 ywdH, aldX, dhaS, aldY]; L-glutamate gamma-semialdehyde dehydrogenase (EC 1.2.1.88) [Homo sapiens ALDH4A1; Mus musculus Aldh4a1; Saccharomyces cerevisiae S288C PUT2; Escherichia coli K-12 putA; Arabidopsis thaliana ALDH12A1; Bacillus subtilis subsp. subtilis str. 168 putC, rocA]
   note: two-step reaction (see R03314+R00245)   NADPH (see R00708); natural substrates
   ids: KEGG R00707; SABIO-RK 1083,15086; BRENDA BS259182
67. (S)-1-Pyrroline-5-carboxylate + NADP+ + 2 H2O <=> L-Glutamate + NADPH + H+
   enzyme: L-glutamate gamma-semialdehyde dehydrogenase (EC 1.2.1.88) [Homo sapiens ALDH4A1; Mus musculus Aldh4a1; Saccharomyces cerevisiae S288C PUT2; Escherichia coli K-12 putA; Arabidopsis thaliana ALDH12A1; Bacillus subtilis subsp. subtilis str. 168 putC, rocA]
   note: possibly two-step reaction   NADH (see R00707); natural substrates
   ids: KEGG R00708; SABIO-RK 1084; BRENDA BS375563
68. L-1-Pyrroline-3-hydroxy-5-carboxylate + NAD+ + 2 H2O <=> L-erythro-4-Hydroxyglutamate + NADH + H+
   enzyme: L-glutamate gamma-semialdehyde dehydrogenase (EC 1.2.1.88) [Homo sapiens ALDH4A1; Mus musculus Aldh4a1; Saccharomyces cerevisiae S288C PUT2; Escherichia coli K-12 putA; Arabidopsis thaliana ALDH12A1; Bacillus subtilis subsp. subtilis str. 168 putC, rocA];  (EC 1.5.1)
   note: possibly two-step reaction (R04443+R05051)   NADPH (see R04445); natural substrates
   ids: KEGG R04444; MetaCyc HYDROXYPYRROLINEDEH-RXN
69. L-1-Pyrroline-3-hydroxy-5-carboxylate + H2O <=> L-4-Hydroxyglutamate semialdehyde
   enzyme: no enzyme assigned
   note: natural substrates
   ids: KEGG R04443; MetaCyc RXN-14471
70. L-1-Pyrroline-3-hydroxy-5-carboxylate + NADP+ + 2 H2O <=> L-erythro-4-Hydroxyglutamate + NADPH + H+
   enzyme: L-glutamate gamma-semialdehyde dehydrogenase (EC 1.2.1.88) [Homo sapiens ALDH4A1; Mus musculus Aldh4a1; Saccharomyces cerevisiae S288C PUT2; Escherichia coli K-12 putA; Arabidopsis thaliana ALDH12A1; Bacillus subtilis subsp. subtilis str. 168 putC, rocA]
   note: possibly two-step reaction   NADH (see R04444); natural substrates
   ids: KEGG R04445
71. L-erythro-4-Hydroxyglutamate + NADH + H+ <=> L-4-Hydroxyglutamate semialdehyde + NAD+ + H2O
   enzyme:  (EC 1.2.1); L-glutamate gamma-semialdehyde dehydrogenase (EC 1.2.1.88) [Homo sapiens ALDH4A1; Mus musculus Aldh4a1; Saccharomyces cerevisiae S288C PUT2; Escherichia coli K-12 putA; Arabidopsis thaliana ALDH12A1; Bacillus subtilis subsp. subtilis str. 168 putC, rocA]
   note: natural substrates
   ids: KEGG R05051; MetaCyc RXN-14472
72. agmatine + H2O = N-carbamoylputrescine + NH3
   enzyme: agmatine deiminase (EC 3.5.3.12) [Arabidopsis thaliana AIH]
   note: natural substrates
   ids: KEGG R01416; MetaCyc AGMATINE-DEIMINASE-RXN; SABIO-RK 1603; BRENDA BR22722
73. agmatine + H2O = putrescine + urea
   enzyme: arginase (EC 3.5.3.1) [Homo sapiens ARG1, ARG2, AGMAT; Mus musculus Arg1, Arg2, Agmat; Saccharomyces cerevisiae S288C CAR1; Arabidopsis thaliana ARGAH1, ARGAH2; Bacillus subtilis subsp. subtilis str. 168 rocF]; agmatinase (EC 3.5.3.11) [Escherichia coli K-12 speB; Arabidopsis thaliana ARGAH1, ARGAH2; Bacillus subtilis subsp. subtilis str. 168 speB]
   note: natural substrates
   ids: KEGG R01157; MetaCyc AGMATIN-RXN; SABIO-RK 595; BRENDA BR26108
74. 4-Guanidinobutanamide + H2O <=> 4-Guanidinobutanoate + Ammonia
   enzyme: amidase (EC 3.5.1.4) [Saccharomyces cerevisiae S288C AMD2; Arabidopsis thaliana AMI1, At4g34880]
   note: natural substrates
   ids: KEGG R03180; MetaCyc GUANIDINOBUTANAMIDE-NH3-RXN
75. 5-guanidino-2-oxopentanoate = 4-guanidinobutanal + CO2
   enzyme: 5-guanidino-2-oxopentanoate decarboxylase (EC 4.1.1.75)
   note: natural substrates
   ids: KEGG R03178; MetaCyc 4.1.1.75-RXN; BRENDA BR336
76. 2 Nomega-hydroxy-L-arginine + NADPH + H+ + 2 O2 = 2 L-citrulline + 2 nitric oxide + NADP+ + 2 H2O
   enzyme: nitric-oxide synthase (NADPH) (EC 1.14.13.39) [Homo sapiens NOS1, NOS2, NOS3; Mus musculus Nos1, Nos2, Nos3; Arabidopsis thaliana NOA1]; no enzyme assigned
   note: the latter part of multi-step reaction (see R00557, R00558+R00111)   following after R00558   NADH (see R10108); natural substrates
   ids: KEGG R00111; MetaCyc RXN-13565; BRENDA BR50160,BS289236
77. spermine + O2 + H2O = spermidine + 3-aminopropanal + H2O2
   enzyme: N1-acetylpolyamine oxidase (EC 1.5.3.13) [Homo sapiens PAOX; Mus musculus Paox]; spermine oxidase (EC 1.5.3.16) [Homo sapiens SMOX; Mus musculus Smox; Arabidopsis thaliana PAO1, PAO4]; non-specific polyamine oxidase (EC 1.5.3.17) [Saccharomyces cerevisiae S288C FMS1; Arabidopsis thaliana PAO1, PAO3]
   note: natural substrates
   ids: KEGG R09076; MetaCyc RXN-9015; SABIO-RK 7728; BRENDA BR48997
78. Phosphocreatine <=> Creatinine + Orthophosphate
   enzyme:  (EC SPONTANEOUS)
   note: Non-enzymatic reaction; natural substrates
   ids: KEGG R07420; MetaCyc RXN-22061
79. L-proline = D-proline
   enzyme: proline racemase (EC 5.1.1.4); 4-hydroxyproline epimerase (EC 5.1.1.8)
   note: natural substrates
   ids: KEGG R01255; MetaCyc PROLINE-RACEMASE-RXN; SABIO-RK 1473; BRENDA BR172
80. L-proline + NADP+ = 1-pyrroline-2-carboxylate + NADPH + H+
   enzyme: 1-piperideine-2-carboxylate/1-pyrroline-2-carboxylate reductase [NAD(P)H] (EC 1.5.1.1) [Homo sapiens CRYM; Mus musculus Crym; Arabidopsis thaliana SARD4]; 1-piperideine-2-carboxylate/1-pyrroline-2-carboxylate reductase (NADPH) (EC 1.5.1.21); thiomorpholine-carboxylate dehydrogenase (EC 1.5.1.25) [Homo sapiens CRYM; Mus musculus Crym]; 1-pyrroline-2-carboxylate reductase [NAD(P)H] (EC 1.5.1.49)
   note: NAD+ (see R01246); natural substrates
   ids: KEGG R01249; MetaCyc PYRROLINE-2-CARBOXYLATE-REDUCTASE-RXN,RXN-16268; SABIO-RK 1469; BRENDA BR36888
81. L-proline + NAD+ = 1-pyrroline-2-carboxylate + NADH + H+
   enzyme: 1-piperideine-2-carboxylate/1-pyrroline-2-carboxylate reductase [NAD(P)H] (EC 1.5.1.1) [Homo sapiens CRYM; Mus musculus Crym; Arabidopsis thaliana SARD4]; 1-pyrroline-2-carboxylate reductase [NAD(P)H] (EC 1.5.1.49); DELTA1-piperideine-2-carboxylate/DELTA1-pyrroline-2-carboxylate reductase (NADH) (EC 1.5.1.B5)
   note: NADP+ (see R01249); natural substrates
   ids: KEGG R01246; MetaCyc PYRROLINE-2-CARBOXYLATE-REDUCTASE-RXN_WOP; SABIO-RK 1467; BRENDA BR36888_WOP
82. L-proline + NADP+ = 1-pyrroline-5-carboxylate + NADPH + H+
   enzyme: pyrroline-5-carboxylate reductase (EC 1.5.1.2) [Homo sapiens PYCR1, PYCR2, PYCR3; Mus musculus Pycr1, Pycr2, Pycr3; Saccharomyces cerevisiae S288C PRO3; Escherichia coli K-12 proC; Arabidopsis thaliana PROC1; Bacillus subtilis subsp. subtilis str. 168 proH, proI, proG]
   note: NADH (see R01248); natural substrates
   ids: KEGG R01251; MetaCyc PYRROLINECARBREDUCT-RXN; SABIO-RK 1470; BRENDA BR36895
83. L-proline + NAD+ = 1-pyrroline-5-carboxylate + NADH + H+
   enzyme: L-glutamate gamma-semialdehyde dehydrogenase (EC 1.2.1.88) [Homo sapiens ALDH4A1; Mus musculus Aldh4a1; Saccharomyces cerevisiae S288C PUT2; Escherichia coli K-12 putA; Arabidopsis thaliana ALDH12A1; Bacillus subtilis subsp. subtilis str. 168 putC, rocA]; pyrroline-5-carboxylate reductase (EC 1.5.1.2) [Homo sapiens PYCR1, PYCR2, PYCR3; Mus musculus Pycr1, Pycr2, Pycr3; Saccharomyces cerevisiae S288C PRO3; Escherichia coli K-12 proC; Arabidopsis thaliana PROC1; Bacillus subtilis subsp. subtilis str. 168 proH, proI, proG]; methylenetetrahydrofolate reductase [NAD(P)H] (EC 1.5.1.20) [Saccharomyces cerevisiae S288C MET12; Bacillus subtilis subsp. subtilis str. 168 yitJ]; proline dehydrogenase (EC 1.5.5.2) [Homo sapiens PRODH2, PRODH; Mus musculus Prodh2, Prodh; Saccharomyces cerevisiae S288C PUT1; Escherichia coli K-12 putA; Arabidopsis thaliana POX1, POX2; Bacillus subtilis subsp. subtilis str. 168 fadM, putB]
   note: NADPH (see R01251); natural substrates
   ids: KEGG R01248; MetaCyc PYRROLINECARBREDUCT-RXN_WOP; SABIO-RK 1468; BRENDA BR36895_WOP,BS439688
84. N-succinyl-L-glutamate 5-semialdehyde + NAD+ + H2O = N-succinyl-L-glutamate + NADH + H+
   enzyme: succinylglutamate-semialdehyde dehydrogenase (EC 1.2.1.71) [Escherichia coli K-12 astD]
   note: natural substrates
   ids: KEGG R05049; MetaCyc SUCCGLUALDDEHYD-RXN; BRENDA BR48653
85. N-carbamoylputrescine + H2O = putrescine + CO2 + NH3
   enzyme: N-carbamoylputrescine amidase (EC 3.5.1.53) [Arabidopsis thaliana CPA]
   note: natural substrates
   ids: KEGG R01152; MetaCyc N-CARBAMOYLPUTRESCINE-AMIDASE-RXN; SABIO-RK 1393; BRENDA BR22697
86. 4-guanidinobutanoate + H2O = 4-aminobutanoate + urea
   enzyme: D-arginase (EC 3.5.3.10); Guanidinopropionase (EC 3.5.3.17) [Homo sapiens AGMAT; Mus musculus Agmat]; guanidinoacetase (EC 3.5.3.2); guanidinobutyrase (EC 3.5.3.7) [Homo sapiens AGMAT; Mus musculus Agmat]
   note: natural substrates
   ids: KEGG R01990; MetaCyc GUANIDINOBUTYRASE-RXN; SABIO-RK 2030; BRENDA BR22731
87. 4-guanidinobutanal + NAD+ + H2O = 4-guanidinobutanoate + NADH + H+
   enzyme: aminobutyraldehyde dehydrogenase (EC 1.2.1.19) [Homo sapiens ALDH1A1, ALDH9A1, ALDH2; Mus musculus Aldh1a1, Aldh9a1, Aldh2; Escherichia coli K-12 patD, puuC; Arabidopsis thaliana ALDH10A8, ALDH10A9]; aldehyde dehydrogenase (NAD+) (EC 1.2.1.3) [Homo sapiens ALDH1A1, ALDH1B1, ALDH3A2, ALDH3B2, ALDH7A1, ALDH9A1, ALDH2; Mus musculus Aldh1a1, Aldh1a7, Aldh1b1, Aldh3a2, Aldh3b2, Aldh3b3, Aldh7a1, Aldh9a1, Aldh2; Saccharomyces cerevisiae S288C ALD2, ALD3, HFD1; Arabidopsis thaliana ALDH22A1, ALDH2B4, ALDH2B7, ALDH2C4, ALDH3F1, ALDH3H1, ALDH3I1, ALDH7B4; Bacillus subtilis subsp. subtilis str. 168 ywdH, aldX, dhaS, aldY]; 4-trimethylammoniobutyraldehyde dehydrogenase (EC 1.2.1.47) [Homo sapiens ALDH9A1; Mus musculus Aldh9a1; Arabidopsis thaliana ALDH10A8, ALDH10A9]; gamma-guanidinobutyraldehyde dehydrogenase (EC 1.2.1.54) [Arabidopsis thaliana ALDH10A8, ALDH10A9]; betaine-aldehyde dehydrogenase (EC 1.2.1.8) [Homo sapiens ALDH7A1; Mus musculus Aldh7a1; Escherichia coli K-12 betA, betB; Arabidopsis thaliana ALDH10A8, ALDH10A9; Bacillus subtilis subsp. subtilis str. 168 gbsA]
   note: natural substrates
   ids: KEGG R03177; MetaCyc 1.2.1.54-RXN; SABIO-RK 3007; BRENDA BR29413
88. creatinine + H2O = creatine
   enzyme: creatininase (EC 3.5.2.10)
   note: natural substrates
   ids: KEGG R01884; MetaCyc CREATININASE-RXN; SABIO-RK 1944; BRENDA BR19257
89. creatinine + H2O = N-methylhydantoin + NH3
   enzyme: creatinine deaminase (EC 3.5.4.21)
   note: natural substrates
   ids: KEGG R02922; MetaCyc CREATININE-DEAMINASE-RXN; BRENDA BR29524
90. N-succinyl-L-glutamate + H2O = succinate + L-glutamate
   enzyme: succinylglutamate desuccinylase (EC 3.5.1.96) [Escherichia coli K-12 astE]
   note: natural substrates
   ids: KEGG R00411; MetaCyc SUCCGLUDESUCC-RXN; BRENDA BR48702
91. ATP + N-methylhydantoin + 2 H2O = ADP + phosphate + N-carbamoylsarcosine
   enzyme: N-methylhydantoinase (ATP-hydrolysing) (EC 3.5.2.14)
   note: natural substrates
   ids: KEGG R03187; MetaCyc 3.5.2.14-RXN; BRENDA BR26104
92. N-carbamoylsarcosine + H2O = sarcosine + CO2 + NH3
   enzyme: N-carbamoylsarcosine amidase (EC 3.5.1.59)
   note: natural substrates
   ids: KEGG R01563; MetaCyc N-CARBAMOYLSARCOSINE-AMIDASE-RXN; BRENDA BR22703
93. Peptide + H2O <=> L-Proline + Peptide
   enzyme: prolyl aminopeptidase (EC 3.4.11.5) [Homo sapiens LAP3; Mus musculus Lap3; Arabidopsis thaliana LAP1, LAP2, LAP3, PIP]
   note: natural substrates
   ids: KEGG R00135
Gene names in square brackets are Swiss-Prot proteins with that EC number.